Organism: Homo sapiens

Complexes listed under this subunit:
1. [this subunit] x2 [PDB; PDB:3v5q, PDB:4ymj]

Subunit: NTRK3